Myo3b (myosin IIIB)
Mus musculus, PhosphoSitePlus kinase-substrate dataset

Notation: residue and position, then seven residues on each side, with modifiable residues in lower case

Substrates (1):
- Myo3b (myosin IIIB): T178 sTRLRRNtSVGTPFW in Pkinase (in vitro); S171 GVSAQLTsTRLRRNt in Pkinase (in vitro); T918 TTNMKRQtMASYFRY in Myosin_head (in vitro); S887 KITASSRsLPPHFSA in Myosin_head (in vitro); T1246 YYNQLNGtLEYQGSQ (in vitro)
